HAS1 (Homo sapiens): relations recorded in Comparative Toxicogenomics Database
Gene-to-gene relations here were derived automatically, often by joining two papers through a shared chemical. They need not mean that one gene acts on the other.

HAS1 has its expression controlled by INS [PMID 28628672].
HAS1 is affected by (-)-epigallocatechin 3-gallate [PMID 20706672]; 1,4-phenylenediamine [PMID 31226360]; 1-chloro-2,4-dinitrobenzene [PMID 31226360]; 17beta-estradiol [PMID 20226447]; 3-isobutyl-1-methyl-7H-xanthine [PMID 28628672]; 4,4'-sulfonyldiphenol [PMID 28628672]; CGP 52608 [PMID 28238834]; Licochalcone B [PMID 33647349]; Osajin [PMID 20706672]; Resveratrol [PMID 20706672]; Rosavin [PMID 20706672]; aristolochic acid A [PMID 33212167]; benzene [PMID 19162166]; benzo[a]pyrene [PMID 27901495]; bis(2-ethylhexyl) phthalate [PMID 31163220]; bisphenol A [PMID 28628672]; bisphenol F [PMID 28628672]; chlorogenic acid [PMID 20706672]; crocidolite asbestos [PMID 25757056]; dexamethasone [PMID 28628672]; genistein [PMID 20706672]; glycidyl methacrylate [PMID 36641056]; hyaluronic acid [PMID 31226360]; indometacin [PMID 28628672]; lead(0) [PMID 28903495].
HAS1 is affected by malathion [PMID 37047231]; methylparaben [PMID 17186576]; ozone [PMID 23033980]; progesterone [PMID 20226447]; puerarin [PMID 20706672]; sodium arsenite [PMID 28589171]; triclosan [PMID 30510588].
HAS1 is in a complex with RORA.